Pathway figure: Phytohormone-related genes with effects on seed longevity
Paper: Seed Longevity and Ageing: A Review on Physiological and Genetic Factors with an Emphasis on Hormonal Regulation. Michela Pirredda, et al. Plants (Basel). 2024 Jan;13(1). PMC10780731, F2

Caption: Phytohormone-related genes with effects on seed longevity. (A) Graphic representation of genes related to abscisic acid (ABA); (B) genes related to auxins (IAA) and (C) genes related to gibberellins (GA) signalling pathway
